Reaction: H2O + Glucosamine 6-phosphate <-> Phosphate + Glucosamine (SABIO-RK)

Homo sapiens: N-acylneuraminate-9-phosphatase (EC 3.1.3.29), NANP (Q8TBE9). Source: Identification of the sequence encoding N-acetylneuraminate-9-phosphate phosphatase (PMID 16237198).
  - Glucosamine 6-phosphate + H2O => Phosphate + Glucosamine
  values for wildtype polyHis tagged, pH 7.4, 37.0 °C: kcat/Km(Glucosamine 6-phosphate) 11 M^-1 s^-1